Type: chemical
Organism: Homo sapiens

Targets:
[this chemical] down-regulates the activity of EGFR by chemical inhibition. PMID 22037378
[this chemical] down-regulates the activity of KDR by chemical inhibition. PMID 22037378
[this chemical] down-regulates KDR by chemical inhibition. Other
[this chemical] down-regulates the activity of RET by chemical inhibition. PMID 22037378

Regulator: vandetanib
Identifier: CHEBI:49960